A KEGG ortholog group

This ortholog is HIG1 domain family member 1A/C, mitochondrial.
KEGG ortholog K28216
Symbol: HIGD1A_C, RCF1a

## Genes in model organisms
  Homo sapiens (human): HIGD1A, HIGD1C
  Drosophila melanogaster (fruit fly): CG11825, CG17734
  Rattus norvegicus (rat): Higd1al1, Higd1c, Higd1a
